Relations of Homo sapiens RPS2P40 in Comparative Toxicogenomics Database, through Pathway Commons

RPS2P40 is affected by chloropicrin [PMID 26352163]; tunicamycin [PMID 29453283].